Pathway figure: Schematic representation of proposed biosynthetic pathway for santalenes and santalols in Indian Sandalwood S
Paper: Functional Characterization of Novel Sesquiterpene Synthases from Indian Sandalwood, Santalum album. Prabhakar Lal Srivastava, et al. Sci Rep. 2015;5:10095. PMC4432371, F1
Candidate Homo sapiens genes, from OCR of the figure and alias matching: PAEP

Caption: Schematic representation of proposed biosynthetic pathway for santalenes and santalols in Indian Sandalwood S. album; GDS: Geranyl diphosphate synthase, SaFDS: Farnesyl diphosphate synthase, SaSS: Santalene synthase, CYP450: Cytochrome P450.
